MNXR115568: capsular-polysaccharide-transporting ATPase

Reaction: Capsular polysaccharide (MNXM16522) [side 1] + H(+) (MNXM1) [side 2] + ADP (MNXM40333) [side 2] + phosphate (MNXM9) [side 2] = Capsular polysaccharide (MNXM16522) [side 2] + ATP (MNXM3) [side 2] + H2O (WATER) [side 2]
Mass and charge balanced. Transport between compartments.
Compounds:
- Capsular polysaccharide (MNXM16522; keggC:C06705)
- H(+) (MNXM1; mnx:PROTON), H, charge 1, SMILES [H+]
- ADP (MNXM40333; chebi:456216), C10H12N5O10P2, charge -3, SMILES NC1=NC=NC2=C1N=CN2[C@@H]1O[C@H](COP(=O)([O-])OP(=O)([O-])[O-])[C@@H](O)[C@H]1O
- phosphate (MNXM9; chebi:43474), HO4P, charge -2, SMILES [H]OP(=O)([O-])[O-]
- ATP (MNXM3; chebi:30616), C10H12N5O13P3, charge -4, SMILES NC1=NC=NC2=C1N=CN2[C@@H]1O[C@H](COP(=O)([O-])OP(=O)([O-])OP(=O)([O-])[O-])[C@@H](O)[C@H]1O
- H2O (WATER; mnx:WATER), H2O, charge 0, SMILES [H]O[H]
EC numbers: 3.6.3.38 (Transferred entry: 7.6.2.12); 7.6.2.12 (ABC-type capsular-polysaccharide transporter); 7.6.2.n

The same reaction in each source database:
- MetaCyc 3.6.3.38-RXN: a capsular polysaccharide [inside] + H2O [inside] + ATP [inside] => a capsular polysaccharide [outside] + phosphate [inside] + ADP [inside]
- ModelSEED rxn18679 (capsular-polysaccharide-transporting ATPase; 3.6.3.38-RXN.ce; ATP phosphohydrolase (capsular-polysaccharide-exporting)): H2O [inside] + ATP [inside] + CAPSULAR-POLYSACCHARIDES [inside] = ADP [inside] + Phosphate [inside] + H+ [inside] + CAPSULAR-POLYSACCHARIDES [outside]
